Reaction: 2-Acyl-sn-glycero-3-phosphoethanolamine hexadec-9-enoyl (MNXM146495) + Phosphatidylglycerol dihexadec-9-enoyl (MNXM739993) = acyl phosphatidylglycerol hexadec-9-enoyl (MNXM148030) + sn-glycero-3-phosphoethanolamine (MNXM734941)
Not balanced or not checked.

The same reaction in each source database:
- ModelSEED: 2-Acyl-sn-glycero-3-phosphoethanolamine hexadec-9-enoyl + Phosphatidylglycerol dihexadec-9-enoyl = Glycerophosphoethanolamine + acyl phosphatidylglycerol hexadec-9-enoyl

Names: Lysophospholipase L2 (acyltransferase, 2-acyl-glycerophosphoethanolamine, n-C16:1); LPLIPAL2ATE161

Source identifiers: ModelSEED rxn08828
MetaNetX MNXR135870
